A biochemical reaction

Equation
Glyceocarpin + [Reduced NADPH---hemoprotein reductase] + Oxygen <=> Glyceollin + [Oxidized NADPH---hemoprotein reductase] + 2 H2O

Compounds
H2O (C00001, H2O)
Oxygen (C00007, O2)
[Reduced NADPH---hemoprotein reductase] (C03024)
[Oxidized NADPH---hemoprotein reductase] (C03161)
Glyceocarpin (C15509, C20H20O5)
Glyceollin (C15601)

The reaction described above: 2-dimethylallyl-(6aS,11aS)-3,6a,9-trihydroxypterocarpan,[reduced NADPH---hemoprotein reductase]:oxygen oxidoreductase (cyclizing)
KEGG reaction R07356

Enzymes
glyceollin synthase (EC 1.14.14.135)
